Mycotoxin biosynthesis in Aspergillus flavipes

Class: Mycotoxin biosynthesis

Member: Polyketide synthase-nonribosomal peptide synthetase ffsA, gene ffsA, UniProt A0A7L8UVC9, EC 2.3.1.-, 6.3.2.-
  Function: Hybrid PKS-NRPS synthetase; part of the gene cluster that mediates the biosynthesis of the cytotoxic leucine-containing cytochalasans, including aspochalasin C, aspochalasin E, TMC-169, flavichalasine F, aspergillin PZ, aspochalasin M and flavichalasine G (PubMed:32913332). The first step in the pathway is catalyzed by the hybrid PKS-NRPS ffsA that utilizes 8 units of malonyl-CoA to iteratively assemble the octaketide chain before addition of L-leucine by the C-terminal NRPS modules (PubMed:32913332). Because ffsA lacks a designated enoylreductase (ER) domain, the required activity is provided the enoyl reductase fssC (Probable). The methyltransferase (MT) domain of ffsA catalyzes the alpha-methylation at C10 and C14 using S-adenosyl-L-methionine as the methyl-donating cosubstrate (Probable). Reduction by the hydrolyase ffsE, followed by dehydration and intra-molecular Diels-Alder cyclization by the Diels-Alderase ffsF then yield the required isoindolone-fused macrocycle (By similarity). A number of oxidative steps catalyzed by the tailoring cytochrome P450 monooxygenase ffsD, the FAD-linked oxidoreductase ffsJ and the short-chain dehydrogenase/reductase ffsI, are further required to afford the final products (Probable).
  Evidence for the pathway: curator inference (PMID:32913332)
Member: Trans-enoyl reductase ffsC, gene ffsC, UniProt A0A7L8UWS6, EC 1.-.-.-
  Function: Trans-enoyl reductase; part of the gene cluster that mediates the biosynthesis of the cytotoxic leucine-containing cytochalasans, including aspochalasin C, aspochalasin E, TMC-169, flavichalasine F, aspergillin PZ, aspochalasin M and flavichalasine G (PubMed:32913332). The first step in the pathway is catalyzed by the hybrid PKS-NRPS ffsA that utilizes 8 units of malonyl-CoA to iteratively assemble the octaketide chain before addition of L-leucine by the C-terminal NRPS modules (PubMed:32913332). Because ffsA lacks a designated enoylreductase (ER) domain, the required activity is provided the enoyl reductase fssC (Probable). The methyltransferase (MT) domain of ffsA catalyzes the alpha-methylation at C10 and C14 using S-adenosyl-L-methionine as the methyl-donating cosubstrate (Probable). Reduction by the hydrolyase ffsE, followed by dehydration and intra-molecular Diels-Alder cyclization by the Diels-Alderase ffsF then yield the required isoindolone-fused macrocycle (By similarity). A number of oxidative steps catalyzed by the tailoring cytochrome P450 monooxygenase ffsD, the FAD-linked oxidoreductase ffsJ and the short-chain dehydrogenase/reductase ffsI, are further required to afford the final products (Probable).
  Evidence for the pathway: curator inference (PMID:32913332)
Member: Cytochrome P450 monooxygenase ffsD, gene ffsD, UniProt A0A7L8UVC5, EC 1.-.-.-
  Cofactors: heme
  Location: Membrane; Single-pass membrane protein
  Function: Cytochrome P450 monooxygenase; part of the gene cluster that mediates the biosynthesis of the cytotoxic leucine-containing cytochalasans, including aspochalasin C, aspochalasin E, TMC-169, flavichalasine F, aspergillin PZ, aspochalasin M and flavichalasine G (PubMed:32913332). The first step in the pathway is catalyzed by the hybrid PKS-NRPS ffsA that utilizes 8 units of malonyl-CoA to iteratively assemble the octaketide chain before addition of L-leucine by the C-terminal NRPS modules (PubMed:32913332). Because ffsA lacks a designated enoylreductase (ER) domain, the required activity is provided the enoyl reductase fssC (Probable). The methyltransferase (MT) domain of ffsA catalyzes the alpha-methylation at C10 and C14 using S-adenosyl-L-methionine as the methyl-donating cosubstrate (Probable). Reduction by the hydrolyase ffsE, followed by dehydration and intra-molecular Diels-Alder cyclization by the Diels-Alderase ffsF then yield the required isoindolone-fused macrocycle (By similarity). A number of oxidative steps catalyzed by the tailoring cytochrome P450 monooxygenase ffsD, the FAD-linked oxidoreductase ffsJ and the short-chain dehydrogenase/reductase ffsI, are further required to afford the final products (Probable).
  Evidence for the pathway: curator inference (PMID:32913332)
Member: Hydrolase ffsE, gene ffsE, UniProt A0A7L8UVC6, EC 3.7.1.-
  Function: Hydrolase; part of the gene cluster that mediates the biosynthesis of the cytotoxic leucine-containing cytochalasans, including aspochalasin C, aspochalasin E, TMC-169, flavichalasine F, aspergillin PZ, aspochalasin M and flavichalasine G (PubMed:32913332). The first step in the pathway is catalyzed by the hybrid PKS-NRPS ffsA that utilizes 8 units of malonyl-CoA to iteratively assemble the octaketide chain before addition of L-leucine by the C-terminal NRPS modules (PubMed:32913332). Because ffsA lacks a designated enoylreductase (ER) domain, the required activity is provided the enoyl reductase fssC (Probable). The methyltransferase (MT) domain of ffsA catalyzes the alpha-methylation at C10 and C14 using S-adenosyl-L-methionine as the methyl-donating cosubstrate (Probable). Reduction by the hydrolyase ffsE, followed by dehydration and intra-molecular Diels-Alder cyclization by the Diels-Alderase ffsF then yield the required isoindolone-fused macrocycle (By similarity). A number of oxidative steps catalyzed by the tailoring cytochrome P450 monooxygenase ffsD, the FAD-linked oxidoreductase ffsJ and the short-chain dehydrogenase/reductase ffsI, are further required to afford the final products (Probable).
  Evidence for the pathway: curator inference (PMID:32913332)
Member: Diels-Alderase ffsF, gene ffsF, UniProt A0A7L8UVG6, EC 5.5.1.-
  Function: Diels-Alderase; part of the gene cluster that mediates the biosynthesis of the cytotoxic leucine-containing cytochalasans, including aspochalasin C, aspochalasin E, TMC-169, flavichalasine F, aspergillin PZ, aspochalasin M and flavichalasine G (PubMed:32913332). The first step in the pathway is catalyzed by the hybrid PKS-NRPS ffsA that utilizes 8 units of malonyl-CoA to iteratively assemble the octaketide chain before addition of L-leucine by the C-terminal NRPS modules (PubMed:32913332). Because ffsA lacks a designated enoylreductase (ER) domain, the required activity is provided the enoyl reductase fssC (Probable). The methyltransferase (MT) domain of ffsA catalyzes the alpha-methylation at C10 and C14 using S-adenosyl-L-methionine as the methyl-donating cosubstrate (Probable). Reduction by the hydrolyase ffsE, followed by dehydration and intra-molecular Diels-Alder cyclization by the Diels-Alderase ffsF then yield the required isoindolone-fused macrocycle (By similarity). A number of oxidative steps catalyzed by the tailoring cytochrome P450 monooxygenase ffsD, the FAD-linked oxidoreductase ffsJ and the short-chain dehydrogenase/reductase ffsI, are further required to afford the final products (Probable).
  Evidence for the pathway: curator inference (PMID:32913332)
Member: Short-chain dehydrogenase/reductase ffsI, gene ffsI, UniProt A0A7L8UXK7, EC 1.1.1.-
  Function: Short-chain dehydrogenase/reductase; part of the gene cluster that mediates the biosynthesis of the cytotoxic leucine-containing cytochalasans, including aspochalasin C, aspochalasin E, TMC-169, flavichalasine F, aspergillin PZ, aspochalasin M and flavichalasine G (PubMed:32913332). The first step in the pathway is catalyzed by the hybrid PKS-NRPS ffsA that utilizes 8 units of malonyl-CoA to iteratively assemble the octaketide chain before addition of L-leucine by the C-terminal NRPS modules (PubMed:32913332). Because ffsA lacks a designated enoylreductase (ER) domain, the required activity is provided the enoyl reductase fssC (Probable). The methyltransferase (MT) domain of ffsA catalyzes the alpha-methylation at C10 and C14 using S-adenosyl-L-methionine as the methyl-donating cosubstrate (Probable). Reduction by the hydrolyase ffsE, followed by dehydration and intra-molecular Diels-Alder cyclization by the Diels-Alderase ffsF then yield the required isoindolone-fused macrocycle (By similarity). A number of oxidative steps catalyzed by the tailoring cytochrome P450 monooxygenase ffsD, the FAD-linked oxidoreductase ffsJ and the short-chain dehydrogenase/reductase ffsI, are further required to afford the final products (Probable).
  Evidence for the pathway: curator inference (PMID:32913332)
Member: FAD-linked oxidoreductase ffsJ, gene ffsJ, UniProt A0A7L8UYL4, EC 1.-.-.-
  Cofactors: FAD
  Function: FAD-linked oxidoreductase; part of the gene cluster that mediates the biosynthesis of the cytotoxic leucine-containing cytochalasans, including aspochalasin C, aspochalasin E, TMC-169, flavichalasine F, aspergillin PZ, aspochalasin M and flavichalasine G (PubMed:32913332). The first step in the pathway is catalyzed by the hybrid PKS-NRPS ffsA that utilizes 8 units of malonyl-CoA to iteratively assemble the octaketide chain before addition of L-leucine by the C-terminal NRPS modules (PubMed:32913332). Because ffsA lacks a designated enoylreductase (ER) domain, the required activity is provided the enoyl reductase fssC (Probable). The methyltransferase (MT) domain of ffsA catalyzes the alpha-methylation at C10 and C14 using S-adenosyl-L-methionine as the methyl-donating cosubstrate (Probable). Reduction by the hydrolyase ffsE, followed by dehydration and intra-molecular Diels-Alder cyclization by the Diels-Alderase ffsF then yield the required isoindolone-fused macrocycle (By similarity). A number of oxidative steps catalyzed by the tailoring cytochrome P450 monooxygenase ffsD, the FAD-linked oxidoreductase ffsJ and the short-chain dehydrogenase/reductase ffsI, are further required to afford the final products (Probable).
  Evidence for the pathway: curator inference (PMID:32913332)
